One subsystem of Salb-GEM, a genome-scale metabolic model of Streptomyces albus J1074: 1 reaction and 1 gene.
The model file names no subsystems; reactions are grouped by the subsystem or pathway that their identifiers have in BiGG, VMH, KEGG or MetaCyc, so a group may be only a fragment of its pathway.

- H+ + NADH + O2 + Vanillate <-> Formaldehyde + H2O + NAD+ + 3,4-Dihydroxybenzoate in the cytoplasm. vanillate:oxygen oxidoreductase (demethylating) (EC 1.14.13.82), encoded by XNR_0353. Additional reactions based on new genes from KEGG

Subsystem: Aminobenzoate degradation